Caption: HGF/c-Met signaling pathway and therapeutic intervention points. c-Met, hepatocyte growth factor receptor; HGF, hepatocyte growth factor; SEMA, semaphorin; PSI, plexin, semaphorin and integrin; IPT, immunoglobulin-like regions in plexins and transcription factors; JM, juxtamembrane; TK, tyrosine kinase; MFDS, multifunctional docking site; mAbs, monoclonal antibodies; TKIs, tyrosine kinase inhibitors.
Paper: Current advances of targeting HGF/c-Met pathway in gastric cancer. Aristomenis Anestis, et al. Ann Transl Med. 2018 Jun;6(12):247. PMC6046293, F1
Pathway figure: HGF/c-Met signaling pathway and therapeutic intervention points
